A KEGG ortholog group

Pathways:
Ribosome (map03010)

This ortholog is small subunit ribosomal protein YMR-31.
KEGG ortholog K17417
Symbol: YMR31

Genes in model organisms:
Saccharomyces cerevisiae (budding yeast): KGD4
Schizosaccharomyces pombe (fission yeast): kgd4
